Caption: Proposed metabolic pathway for selenosugars. GSSeH, GSH selenopersulfide; SeCys, selenocysteine; SeMet, selenomethionine; SAM, S-adenosylmethionine; SAH, S-adenosylhomocysteine.
Paper: Selenosugars are key and urinary metabolites for selenium excretion within the required to low-toxic range. Yayoi Kobayashi, et al. Proc Natl Acad Sci U S A. 2002 Dec 10;99(25):15932-15936. PMC138542, F5
Pathway figure: Proposed metabolic pathway for selenosugars
